N''-cyano-N-(6-amino-3,4-dihydro-3-hydroxy-2-methyl-2-dimethoxymethyl-2H-benzopyran-4-yl)-N'-benzylguanidine
Homo sapiens, Comparative Toxicogenomics Database, MeSH C438686

Interactions in context:
- N''-cyano-N-(6-amino-3,4-dihydro-3-hydroxy-2-methyl-2-dimethoxymethyl-2H-benzopyran-4-yl)-N'-benzylguanidine inhibits the reaction [Lipopolysaccharides results in increased expression of BAX protein] (PMID 11805214)
- N''-cyano-N-(6-amino-3,4-dihydro-3-hydroxy-2-methyl-2-dimethoxymethyl-2H-benzopyran-4-yl)-N'-benzylguanidine inhibits the reaction [Lipopolysaccharides results in decreased expression of BCL2 protein] (PMID 11805214)
- N''-cyano-N-(6-amino-3,4-dihydro-3-hydroxy-2-methyl-2-dimethoxymethyl-2H-benzopyran-4-yl)-N'-benzylguanidine inhibits the reaction [Lipopolysaccharides results in increased expression of TNF protein] (PMID 11805214)

Effects on cell and tissue processes:
- N''-cyano-N-(6-amino-3,4-dihydro-3-hydroxy-2-methyl-2-dimethoxymethyl-2H-benzopyran-4-yl)-N'-benzylguanidine inhibits the reaction [Lipopolysaccharides results in increased apoptotic DNA fragmentation], in Human Umbilical Vein Endothelial Cells (PMID 11805214)
- N''-cyano-N-(6-amino-3,4-dihydro-3-hydroxy-2-methyl-2-dimethoxymethyl-2H-benzopyran-4-yl)-N'-benzylguanidine inhibits the reaction [Lipopolysaccharides results in increased apoptotic process], in Human Umbilical Vein Endothelial Cells (PMID 11805214)
